diisononyl phthalate (part 7 of 8)
Mus musculus, Comparative Toxicogenomics Database, MeSH C012125

- [diethyl phthalate co-treated with Diethylhexyl Phthalate co-treated with diisononyl phthalate co-treated with Dibutyl Phthalate co-treated with diisobutyl phthalate co-treated with butylbenzyl phthalate] affects the expression of TGM2 mRNA (PMID 39150890)
- [diethyl phthalate co-treated with Diethylhexyl Phthalate co-treated with diisononyl phthalate co-treated with Dibutyl Phthalate co-treated with diisobutyl phthalate co-treated with butylbenzyl phthalate] affects the expression of THBS3 mRNA (PMID 39150890)
- [diethyl phthalate co-treated with Diethylhexyl Phthalate co-treated with diisononyl phthalate co-treated with Dibutyl Phthalate co-treated with diisobutyl phthalate co-treated with butylbenzyl phthalate] affects the expression of THBS4 mRNA (PMID 39150890)
- [diethyl phthalate co-treated with Diethylhexyl Phthalate co-treated with diisononyl phthalate co-treated with Dibutyl Phthalate co-treated with diisobutyl phthalate co-treated with butylbenzyl phthalate] affects the expression of THSD4 mRNA (PMID 39150890)
- [diethyl phthalate co-treated with Diethylhexyl Phthalate co-treated with diisononyl phthalate co-treated with Dibutyl Phthalate co-treated with diisobutyl phthalate co-treated with butylbenzyl phthalate] affects the expression of THSD7B mRNA (PMID 39150890)
- [bisphenol A co-treated with Diethylhexyl Phthalate co-treated with diethyl phthalate co-treated with diisononyl phthalate co-treated with di-n-octyl phthalate co-treated with Dibutyl Phthalate co-treated with butylbenzyl phthalate co-treated with diisodecyl phthalate] results in decreased expression of TJP1 protein (PMID 37364641)
- [diethyl phthalate co-treated with Diethylhexyl Phthalate co-treated with diisononyl phthalate co-treated with Dibutyl Phthalate co-treated with diisobutyl phthalate co-treated with butylbenzyl phthalate] affects the expression of TLNRD1 mRNA (PMID 39150890)
- [diethyl phthalate co-treated with Diethylhexyl Phthalate co-treated with diisononyl phthalate co-treated with Dibutyl Phthalate co-treated with diisobutyl phthalate co-treated with butylbenzyl phthalate] affects the expression of TMEM251 mRNA (PMID 39150890)
- [diethyl phthalate co-treated with Diethylhexyl Phthalate co-treated with diisononyl phthalate co-treated with Dibutyl Phthalate co-treated with diisobutyl phthalate co-treated with butylbenzyl phthalate] affects the expression of TMEM50B mRNA (PMID 39150890)
- [diethyl phthalate co-treated with Diethylhexyl Phthalate co-treated with diisononyl phthalate co-treated with Dibutyl Phthalate co-treated with diisobutyl phthalate co-treated with butylbenzyl phthalate] affects the expression of TMSB15B2 mRNA (PMID 39150890)
- [diethyl phthalate co-treated with Diethylhexyl Phthalate co-treated with diisononyl phthalate co-treated with Dibutyl Phthalate co-treated with diisobutyl phthalate co-treated with butylbenzyl phthalate] affects the expression of TMSB15L mRNA (PMID 39150890)
- [diethyl phthalate co-treated with Diethylhexyl Phthalate co-treated with diisononyl phthalate co-treated with Dibutyl Phthalate co-treated with diisobutyl phthalate co-treated with butylbenzyl phthalate] affects the expression of TMX1 mRNA (PMID 39150890)
- [bisphenol A co-treated with Diethylhexyl Phthalate co-treated with Dibutyl Phthalate co-treated with butylbenzyl phthalate co-treated with diethyl phthalate co-treated with di-n-octyl phthalate co-treated with diisodecyl phthalate co-treated with diisononyl phthalate] results in increased expression of TNF mRNA (PMID 35739755)
- [bisphenol A co-treated with Diethylhexyl Phthalate co-treated with Dibutyl Phthalate co-treated with butylbenzyl phthalate co-treated with diethyl phthalate co-treated with di-n-octyl phthalate co-treated with diisodecyl phthalate co-treated with diisononyl phthalate] results in increased expression of TNF protein (PMID 35739755)
- [bisphenol A co-treated with Diethylhexyl Phthalate co-treated with diethyl phthalate co-treated with diisononyl phthalate co-treated with di-n-octyl phthalate co-treated with Dibutyl Phthalate co-treated with butylbenzyl phthalate co-treated with diisodecyl phthalate] results in increased expression of TNF protein (PMID 37364641)
- [diethyl phthalate co-treated with Diethylhexyl Phthalate co-treated with diisononyl phthalate co-treated with Dibutyl Phthalate co-treated with diisobutyl phthalate co-treated with butylbenzyl phthalate] affects the expression of TNFAIP6 mRNA (PMID 39150890)
- [diethyl phthalate co-treated with Diethylhexyl Phthalate co-treated with Dibutyl Phthalate co-treated with diisobutyl phthalate co-treated with diisononyl phthalate co-treated with butylbenzyl phthalate] results in decreased secretion of TNFRSF11B protein (PMID 38954831)
- [diethyl phthalate co-treated with Diethylhexyl Phthalate co-treated with diisononyl phthalate co-treated with Dibutyl Phthalate co-treated with diisobutyl phthalate co-treated with butylbenzyl phthalate] affects the expression of TOB2 mRNA (PMID 39150890)
- [diethyl phthalate co-treated with Diethylhexyl Phthalate co-treated with diisononyl phthalate co-treated with Dibutyl Phthalate co-treated with diisobutyl phthalate co-treated with butylbenzyl phthalate] affects the expression of TOR4A mRNA (PMID 39150890)
- [bisphenol A co-treated with Diethylhexyl Phthalate co-treated with Dibutyl Phthalate co-treated with butylbenzyl phthalate co-treated with diethyl phthalate co-treated with di-n-octyl phthalate co-treated with diisodecyl phthalate co-treated with diisononyl phthalate] results in increased expression of and results in increased phosphorylation of TP53 protein (PMID 35739755)
- [bisphenol A co-treated with Diethylhexyl Phthalate co-treated with Dibutyl Phthalate co-treated with butylbenzyl phthalate co-treated with diethyl phthalate co-treated with di-n-octyl phthalate co-treated with diisodecyl phthalate co-treated with diisononyl phthalate] results in increased expression of TP53 mRNA (PMID 35739755)
- [diethyl phthalate co-treated with Diethylhexyl Phthalate co-treated with diisononyl phthalate co-treated with Dibutyl Phthalate co-treated with diisobutyl phthalate co-treated with butylbenzyl phthalate] affects the expression of TPI1 mRNA (PMID 39150890)
- 2-(1,3-dimethyl-2,6-dioxo-1,2,3,6-tetrahydro-7H-purin-7-yl)-N-(4-isopropylphenyl)acetamide inhibits the reaction [diisononyl phthalate promotes the reaction [Fluorescein-5-isothiocyanate results in increased expression of TPSAB1 protein]] (PMID 28240277)
- diisononyl phthalate promotes the reaction [Fluorescein-5-isothiocyanate results in increased expression of TPSAB1 protein] (PMID 28240277)
- [diethyl phthalate co-treated with Dibutyl Phthalate co-treated with diisobutyl phthalate co-treated with Diethylhexyl Phthalate co-treated with butylbenzyl phthalate co-treated with diisononyl phthalate] results in decreased expression of TRAF3 mRNA (PMID 39947446)
- [diethyl phthalate co-treated with Diethylhexyl Phthalate co-treated with diisononyl phthalate co-treated with Dibutyl Phthalate co-treated with diisobutyl phthalate co-treated with butylbenzyl phthalate] affects the expression of TRAP1 mRNA (PMID 39150890)
- [diethyl phthalate co-treated with Diethylhexyl Phthalate co-treated with diisononyl phthalate co-treated with Dibutyl Phthalate co-treated with diisobutyl phthalate co-treated with butylbenzyl phthalate] affects the expression of TRARG1 mRNA (PMID 39150890)
- [diethyl phthalate co-treated with Diethylhexyl Phthalate co-treated with diisononyl phthalate co-treated with Dibutyl Phthalate co-treated with diisobutyl phthalate co-treated with butylbenzyl phthalate] affects the expression of TRIB1 mRNA (PMID 39150890)
- [diethyl phthalate co-treated with Diethylhexyl Phthalate co-treated with diisononyl phthalate co-treated with Dibutyl Phthalate co-treated with diisobutyl phthalate co-treated with butylbenzyl phthalate] affects the expression of TRIM6 mRNA (PMID 39150890)
- 2-(1,3-dimethyl-2,6-dioxo-1,2,3,6-tetrahydro-7H-purin-7-yl)-N-(4-isopropylphenyl)acetamide inhibits the reaction [diisononyl phthalate promotes the reaction [Fluorescein-5-isothiocyanate results in increased expression of TRPA1 mRNA]] (PMID 28240277)
- 2-(1,3-dimethyl-2,6-dioxo-1,2,3,6-tetrahydro-7H-purin-7-yl)-N-(4-isopropylphenyl)acetamide inhibits the reaction [diisononyl phthalate promotes the reaction [Fluorescein-5-isothiocyanate results in increased expression of TRPA1 protein]] (PMID 28240277)
- diisononyl phthalate promotes the reaction [Fluorescein-5-isothiocyanate results in increased expression of TRPA1 mRNA] (PMID 28240277)
- diisononyl phthalate promotes the reaction [Fluorescein-5-isothiocyanate results in increased expression of TRPA1 protein] (PMID 28240277)
- pyrrolidine dithiocarbamic acid inhibits the reaction [diisononyl phthalate promotes the reaction [Fluorescein-5-isothiocyanate results in increased expression of TRPA1 mRNA]] (PMID 28240277)
- pyrrolidine dithiocarbamic acid inhibits the reaction [diisononyl phthalate promotes the reaction [Fluorescein-5-isothiocyanate results in increased expression of TRPA1 protein]] (PMID 28240277)
- [2-(1,3-dimethyl-2,6-dioxo-1,2,3,6-tetrahydro-7H-purin-7-yl)-N-(4-isopropylphenyl)acetamide co-treated with diisononyl phthalate] promotes the reaction [Fluorescein-5-isothiocyanate results in increased expression of TSLP protein] (PMID 28240277)
- diisononyl phthalate promotes the reaction [Antigens, Dermatophagoides results in increased expression of TSLP protein] (PMID 20064775)
- diisononyl phthalate promotes the reaction [Fluorescein-5-isothiocyanate results in increased expression of TSLP protein] (PMID 27863430, 28240277)
- pyrrolidine dithiocarbamic acid inhibits the reaction [diisononyl phthalate promotes the reaction [Fluorescein-5-isothiocyanate results in increased expression of TSLP protein]] (PMID 27863430)
- [diethyl phthalate co-treated with Diethylhexyl Phthalate co-treated with diisononyl phthalate co-treated with Dibutyl Phthalate co-treated with diisobutyl phthalate co-treated with butylbenzyl phthalate] affects the expression of TTYH3 mRNA (PMID 39150890)
- [diethyl phthalate co-treated with Diethylhexyl Phthalate co-treated with diisononyl phthalate co-treated with Dibutyl Phthalate co-treated with diisobutyl phthalate co-treated with butylbenzyl phthalate] affects the expression of TUBB3 mRNA (PMID 39150890)
- [diethyl phthalate co-treated with Diethylhexyl Phthalate co-treated with diisononyl phthalate co-treated with Dibutyl Phthalate co-treated with diisobutyl phthalate co-treated with butylbenzyl phthalate] affects the expression of TUBB4A mRNA (PMID 39150890)
- [diethyl phthalate co-treated with Diethylhexyl Phthalate co-treated with diisononyl phthalate co-treated with Dibutyl Phthalate co-treated with diisobutyl phthalate co-treated with butylbenzyl phthalate] affects the expression of TXNIP mRNA (PMID 39150890)
- [diethyl phthalate co-treated with Diethylhexyl Phthalate co-treated with diisononyl phthalate co-treated with Dibutyl Phthalate co-treated with diisobutyl phthalate co-treated with butylbenzyl phthalate] affects the expression of TXNRD1 mRNA (PMID 39150890)
- [diethyl phthalate co-treated with Dibutyl Phthalate co-treated with diisobutyl phthalate co-treated with Diethylhexyl Phthalate co-treated with butylbenzyl phthalate co-treated with diisononyl phthalate] results in decreased expression of UCP1 mRNA (PMID 37021957)
- [diethyl phthalate co-treated with Diethylhexyl Phthalate co-treated with diisononyl phthalate co-treated with Dibutyl Phthalate co-treated with diisobutyl phthalate co-treated with butylbenzyl phthalate] affects the expression of UNC5D mRNA (PMID 39150890)
- [diethyl phthalate co-treated with Diethylhexyl Phthalate co-treated with diisononyl phthalate co-treated with Dibutyl Phthalate co-treated with diisobutyl phthalate co-treated with butylbenzyl phthalate] affects the expression of USP18 mRNA (PMID 39150890)
- [diethyl phthalate co-treated with Diethylhexyl Phthalate co-treated with diisononyl phthalate co-treated with Dibutyl Phthalate co-treated with diisobutyl phthalate co-treated with butylbenzyl phthalate] affects the expression of VAMP5 mRNA (PMID 39150890)
- [diethyl phthalate co-treated with Diethylhexyl Phthalate co-treated with diisononyl phthalate co-treated with Dibutyl Phthalate co-treated with diisobutyl phthalate co-treated with butylbenzyl phthalate] affects the expression of VEGFD mRNA (PMID 39150890)
- [diethyl phthalate co-treated with Diethylhexyl Phthalate co-treated with diisononyl phthalate co-treated with Dibutyl Phthalate co-treated with diisobutyl phthalate co-treated with butylbenzyl phthalate] affects the expression of VGLL4 mRNA (PMID 39150890)
- [diethyl phthalate co-treated with Diethylhexyl Phthalate co-treated with diisononyl phthalate co-treated with Dibutyl Phthalate co-treated with diisobutyl phthalate co-treated with butylbenzyl phthalate] affects the expression of VOPP1 mRNA (PMID 39150890)
- [diethyl phthalate co-treated with Diethylhexyl Phthalate co-treated with diisononyl phthalate co-treated with Dibutyl Phthalate co-treated with diisobutyl phthalate co-treated with butylbenzyl phthalate] affects the expression of WDR92 mRNA (PMID 39150890)
- [diethyl phthalate co-treated with Diethylhexyl Phthalate co-treated with diisononyl phthalate co-treated with Dibutyl Phthalate co-treated with diisobutyl phthalate co-treated with butylbenzyl phthalate] affects the expression of WFS1 mRNA (PMID 39150890)
- [diethyl phthalate co-treated with Diethylhexyl Phthalate co-treated with diisononyl phthalate co-treated with Dibutyl Phthalate co-treated with diisobutyl phthalate co-treated with butylbenzyl phthalate] results in increased expression of WNT4 mRNA (PMID 40323316)
- [diethyl phthalate co-treated with Diethylhexyl Phthalate co-treated with diisononyl phthalate co-treated with Dibutyl Phthalate co-treated with diisobutyl phthalate co-treated with butylbenzyl phthalate] results in increased expression of WNT5B mRNA (PMID 40323316)
- [diethyl phthalate co-treated with Diethylhexyl Phthalate co-treated with diisononyl phthalate co-treated with Dibutyl Phthalate co-treated with diisobutyl phthalate co-treated with butylbenzyl phthalate] results in increased expression of WNT7A mRNA (PMID 40323316)
- [diethyl phthalate co-treated with Diethylhexyl Phthalate co-treated with diisononyl phthalate co-treated with Dibutyl Phthalate co-treated with diisobutyl phthalate co-treated with butylbenzyl phthalate] results in increased expression of WNT8B mRNA (PMID 40323316)
- [diethyl phthalate co-treated with Diethylhexyl Phthalate co-treated with diisononyl phthalate co-treated with Dibutyl Phthalate co-treated with diisobutyl phthalate co-treated with butylbenzyl phthalate] results in increased expression of WNT9A mRNA (PMID 40323316)
- [diethyl phthalate co-treated with Diethylhexyl Phthalate co-treated with diisononyl phthalate co-treated with Dibutyl Phthalate co-treated with diisobutyl phthalate co-treated with butylbenzyl phthalate] results in increased expression of WT1 mRNA (PMID 40323316)
- [diethyl phthalate co-treated with Diethylhexyl Phthalate co-treated with diisononyl phthalate co-treated with Dibutyl Phthalate co-treated with diisobutyl phthalate co-treated with butylbenzyl phthalate] affects the expression of XDH mRNA (PMID 39150890)
- [diethyl phthalate co-treated with Diethylhexyl Phthalate co-treated with diisononyl phthalate co-treated with Dibutyl Phthalate co-treated with diisobutyl phthalate co-treated with butylbenzyl phthalate] affects the expression of ZBTB8B mRNA (PMID 39150890)
- [diethyl phthalate co-treated with Diethylhexyl Phthalate co-treated with diisononyl phthalate co-treated with Dibutyl Phthalate co-treated with diisobutyl phthalate co-treated with butylbenzyl phthalate] affects the expression of ZDHHC23 mRNA (PMID 39150890)
- [diethyl phthalate co-treated with Diethylhexyl Phthalate co-treated with diisononyl phthalate co-treated with Dibutyl Phthalate co-treated with diisobutyl phthalate co-treated with butylbenzyl phthalate] affects the expression of ZFP280B mRNA (PMID 39150890)
- [diethyl phthalate co-treated with Diethylhexyl Phthalate co-treated with diisononyl phthalate co-treated with Dibutyl Phthalate co-treated with diisobutyl phthalate co-treated with butylbenzyl phthalate] affects the expression of ZFP330 mRNA (PMID 39150890)
- [diethyl phthalate co-treated with Diethylhexyl Phthalate co-treated with diisononyl phthalate co-treated with Dibutyl Phthalate co-treated with diisobutyl phthalate co-treated with butylbenzyl phthalate] affects the expression of ZFP467 mRNA (PMID 39150890)
- [diethyl phthalate co-treated with Diethylhexyl Phthalate co-treated with diisononyl phthalate co-treated with Dibutyl Phthalate co-treated with diisobutyl phthalate co-treated with butylbenzyl phthalate] affects the expression of ZFP503 mRNA (PMID 39150890)
- [diethyl phthalate co-treated with Diethylhexyl Phthalate co-treated with diisononyl phthalate co-treated with Dibutyl Phthalate co-treated with diisobutyl phthalate co-treated with butylbenzyl phthalate] affects the expression of ZFP791 mRNA (PMID 39150890)

Effects on cell and tissue processes:
- [diisononyl phthalate co-treated with Diethylhexyl Phthalate] affects acetyl-CoA biosynthetic process, in Liver (PMID 33391822)
- [diethyl phthalate co-treated with Diethylhexyl Phthalate co-treated with Dibutyl Phthalate co-treated with diisononyl phthalate co-treated with diisobutyl phthalate co-treated with butylbenzyl phthalate] results in decreased androstenedione secretion, in Ovarian Follicle (PMID 28013214)
- [diethyl phthalate co-treated with Diethylhexyl Phthalate co-treated with Dibutyl Phthalate co-treated with diisononyl phthalate co-treated with diisobutyl phthalate co-treated with butylbenzyl phthalate] results in decreased antral ovarian follicle growth, in Ovarian Follicle (PMID 28013214)
- [Diethylhexyl Phthalate co-treated with diisononyl phthalate co-treated with diisobutyl phthalate co-treated with Dibutyl Phthalate co-treated with diethyl phthalate co-treated with butylbenzyl phthalate] affects ATP metabolic process, in Epididymis, Spermatozoa (PMID 33711355)
- [[Diethylhexyl Phthalate co-treated with diisononyl phthalate co-treated with diisobutyl phthalate co-treated with Dibutyl Phthalate co-treated with diethyl phthalate co-treated with butylbenzyl phthalate] affects ATP metabolic process] which results in decreased abundance of Adenosine Triphosphate, in Epididymis, Spermatozoa (PMID 33711355)
- [diethyl phthalate co-treated with Dibutyl Phthalate co-treated with diisobutyl phthalate co-treated with Diethylhexyl Phthalate co-treated with butylbenzyl phthalate co-treated with diisononyl phthalate] results in increased blood vessel development, in Adipose Tissue, White (PMID 37021957)
- [diethyl phthalate co-treated with Dibutyl Phthalate co-treated with diisobutyl phthalate co-treated with Diethylhexyl Phthalate co-treated with butylbenzyl phthalate co-treated with diisononyl phthalate] results in increased blood vessel development, in Adipose Tissue, Brown (PMID 37021957)
- [Diethylhexyl Phthalate co-treated with diisononyl phthalate co-treated with diisobutyl phthalate co-treated with Dibutyl Phthalate co-treated with diethyl phthalate co-treated with butylbenzyl phthalate] results in increased cAMP-dependent protein kinase activity, in Epididymis, Spermatozoa (PMID 33711355)
- [Diethylhexyl Phthalate co-treated with diisononyl phthalate co-treated with diisobutyl phthalate co-treated with Dibutyl Phthalate co-treated with diethyl phthalate co-treated with butylbenzyl phthalate] results in increased cell death, in Epididymis, Spermatozoa (PMID 33711355)
- [Formaldehyde co-treated with diisononyl phthalate] promotes the reaction [OVAL protein results in increased cellular response to reactive oxygen species], in Lung (PMID 29758289)
- Melatonin inhibits the reaction [[Formaldehyde co-treated with diisononyl phthalate] promotes the reaction [OVAL protein results in increased cellular response to reactive oxygen species]], in Lung (PMID 29758289)
- [diisononyl phthalate affects ceramide metabolic process] which affects the abundance of Ceramides, in Liver, Plasma (PMID 33223173)
- [bisphenol A co-treated with Diethylhexyl Phthalate co-treated with Dibutyl Phthalate co-treated with butylbenzyl phthalate co-treated with diethyl phthalate co-treated with di-n-octyl phthalate co-treated with diisodecyl phthalate co-treated with diisononyl phthalate] results in decreased cholesterol homeostasis, in Liver (PMID 35739755)
- [Formaldehyde co-treated with diisononyl phthalate] promotes the reaction [OVAL protein results in decreased collagen fibril organization], in Lung, Epithelium (PMID 29758289)
- dehydroxymethylepoxyquinomicin inhibits the reaction [[Formaldehyde co-treated with diisononyl phthalate] promotes the reaction [OVAL protein results in increased connective tissue replacement involved in inflammatory response wound healing]], in Lung, Epithelium (PMID 29758289)
- [Formaldehyde co-treated with diisononyl phthalate] promotes the reaction [OVAL protein results in increased connective tissue replacement involved in inflammatory response wound healing], in Lung, Epithelium (PMID 29758289)
- diisononyl phthalate results in decreased decidualization, in Embryo, Mammalian (PMID 37482143)
- diisononyl phthalate promotes the reaction [[Fluorescein-5-isothiocyanate results in increased detection of oxidative stress] which results in decreased abundance of Glutathione], in Ear (PMID 27863430)
- diisononyl phthalate promotes the reaction [[Fluorescein-5-isothiocyanate results in increased detection of oxidative stress] which results in decreased abundance of Glutathione], in Spleen (PMID 27863430)
- diisononyl phthalate promotes the reaction [[Fluorescein-5-isothiocyanate results in increased detection of oxidative stress] which results in increased abundance of Malondialdehyde], in Ear (PMID 27863430)
- diisononyl phthalate promotes the reaction [[Fluorescein-5-isothiocyanate results in increased detection of oxidative stress] which results in increased abundance of Malondialdehyde], in Spleen (PMID 27863430)
- diisononyl phthalate promotes the reaction [[Fluorescein-5-isothiocyanate results in increased detection of oxidative stress] which results in increased abundance of Reactive Oxygen Species], in Ear (PMID 27863430)
- diisononyl phthalate promotes the reaction [[Fluorescein-5-isothiocyanate results in increased detection of oxidative stress] which results in increased abundance of Reactive Oxygen Species], in Spleen (PMID 27863430)
- diisononyl phthalate results in increased detection of oxidative stress, in Ear (PMID 27863430)
- [diisononyl phthalate results in increased detection of oxidative stress] which results in decreased abundance of Glutathione, in Ear (PMID 27863430)
- pyrrolidine dithiocarbamic acid inhibits the reaction [diisononyl phthalate promotes the reaction [[Fluorescein-5-isothiocyanate results in increased detection of oxidative stress] which results in decreased abundance of Glutathione]], in Ear (PMID 27863430)
- pyrrolidine dithiocarbamic acid inhibits the reaction [diisononyl phthalate promotes the reaction [[Fluorescein-5-isothiocyanate results in increased detection of oxidative stress] which results in decreased abundance of Glutathione]], in Spleen (PMID 27863430)
- pyrrolidine dithiocarbamic acid inhibits the reaction [diisononyl phthalate promotes the reaction [[Fluorescein-5-isothiocyanate results in increased detection of oxidative stress] which results in increased abundance of Malondialdehyde]], in Ear (PMID 27863430)
- pyrrolidine dithiocarbamic acid inhibits the reaction [diisononyl phthalate promotes the reaction [[Fluorescein-5-isothiocyanate results in increased detection of oxidative stress] which results in increased abundance of Malondialdehyde]], in Spleen (PMID 27863430)
- pyrrolidine dithiocarbamic acid inhibits the reaction [diisononyl phthalate promotes the reaction [[Fluorescein-5-isothiocyanate results in increased detection of oxidative stress] which results in increased abundance of Reactive Oxygen Species]], in Ear (PMID 27863430)
- pyrrolidine dithiocarbamic acid inhibits the reaction [diisononyl phthalate promotes the reaction [[Fluorescein-5-isothiocyanate results in increased detection of oxidative stress] which results in increased abundance of Reactive Oxygen Species]], in Spleen (PMID 27863430)
- [diisononyl phthalate affects diacylglycerol metabolic process] which affects the abundance of Diglycerides, in Liver, Plasma (PMID 33223173)
- [Diethylhexyl Phthalate co-treated with diisononyl phthalate co-treated with diisobutyl phthalate co-treated with Dibutyl Phthalate co-treated with diethyl phthalate co-treated with butylbenzyl phthalate] results in decreased embryo development, in Epididymis, Spermatozoa (PMID 33711355)
- [Diethylhexyl Phthalate co-treated with Dibutyl Phthalate co-treated with diethyl phthalate co-treated with diisobutyl phthalate co-treated with butylbenzyl phthalate co-treated with diisononyl phthalate] affects epididymis development, in Epididymis (PMID 30802670)
- [diethyl phthalate co-treated with Diethylhexyl Phthalate co-treated with Dibutyl Phthalate co-treated with diisononyl phthalate co-treated with diisobutyl phthalate co-treated with butylbenzyl phthalate] results in decreased estradiol secretion, in Ovarian Follicle (PMID 28013214)
- [Diethylhexyl Phthalate co-treated with diethyl phthalate co-treated with Dibutyl Phthalate co-treated with butylbenzyl phthalate co-treated with diisononyl phthalate co-treated with diisobutyl phthalate] affects estrogen metabolic process, in Serum (PMID 34597818)
- [[Diethylhexyl Phthalate co-treated with diethyl phthalate co-treated with Dibutyl Phthalate co-treated with butylbenzyl phthalate co-treated with diisononyl phthalate co-treated with diisobutyl phthalate] affects estrogen metabolic process] which results in decreased abundance of Estradiol, in Serum (PMID 34597818)
- [diethyl phthalate co-treated with Diethylhexyl Phthalate co-treated with Dibutyl Phthalate co-treated with diisononyl phthalate co-treated with diisobutyl phthalate co-treated with butylbenzyl phthalate] results in decreased estrone secretion, in Ovarian Follicle (PMID 28013214)
- [Diethylhexyl Phthalate co-treated with diisononyl phthalate co-treated with butylbenzyl phthalate co-treated with Dibutyl Phthalate co-treated with diisobutyl phthalate co-treated with diethyl phthalate] affects estrous cycle, in Genitalia, Female (PMID 36929940)
